B cell receptor signaling pathway ( B cell receptor signaling ) (part 1 of 2)
Source: INOH, through Pathway Commons. Organism: Homo sapiens.
These relations were computed from reaction records, so a cited paper may support only one of the underlying steps. Where INOH names a whole class, such as kinases, every member is listed, tested or not.

Relations between its molecules:
- Ca ++ affects PRKCB [PMID 8903320, 9296496, 10327068, 11704645, 12598525, 15905535].
- calcium(II) affects PRKCB.
- 1-phosphatidyl-1D-myo-inositol 3,4,5-trisphosphate affects BLNK, DAPP1, GRB2, PLCG2, SYK, VAV1.
- diglyceride affects PRKCB [PMID 13678960].
- FYN changes the state of CD79A, CD79B [PMID 1374684, 1381348, 1702903, 2466336, 2833705, 7524079 and 130 more].
- LCK changes the state of CD79A, CD79B [PMID 1374684, 1381348, 2466336, 2833705, 7543144, 7624799 and 123 more].
- SRC changes the state of CD79A, CD79B [PMID 1374684, 1381348, 2466336, 2833705, 7543144, 7624799 and 122 more].
- SYK changes the state of BLNK [PMID 9341187, 9697839, 9705962, 11071869, 11449366, 11909947 and 9 more]; PLCG2 [PMID 1374684, 1381348, 1550550, 1708307, 2011584, 2466336 and 171 more].
- FYN controls phosphorylation of CD79B [PMID 1702903, 7524079, 7592958, 7688784, 7927516, 8306975 and 3 more].
- LCK controls phosphorylation of CD79B [PMID 8077654, 12461567].
- SRC controls phosphorylation of CD79B [PMID 12461567].
- SYK controls phosphorylation of BLNK [PMID 9697839, 12456653, 15219998, 21394647, 24667141, 36409827 and 2 more]; PLCG2 [PMID 1708307, 8657103, 11507089, 11606584, 12181444, 12461567 and 28 more].
- 1-phosphatidyl-1D-myo-inositol 4,5-bisphosphate is consumed under control of PIK3CA [PMID 2174051, 7624799, 7713498, 8246984, 9113989, 10508235 and 13 more]; PIK3CB [PMID 2174051, 7624799, 7713498, 8246984, 9113989, 10508235 and 14 more]; PIK3CD [PMID 2174051, 7624799, 7713498, 8246984, 9113989, 10508235 and 12 more].
- 1-phosphatidyl-1D-myo-inositol 4,5-bisphosphate is used to produce 1-phosphatidyl-1D-myo-inositol 3,4,5-trisphosphate [PMID 10508235, 11406365, 12461567, 13678960, 15653324, 15734146 and 11 more].
- PIK3CA controls production of 1-phosphatidyl-1D-myo-inositol 3,4,5-trisphosphate [PMID 10508235, 10551845, 11406365, 12461567, 13678960, 15653324 and 7 more].
- PIK3CB controls production of 1-phosphatidyl-1D-myo-inositol 3,4,5-trisphosphate [PMID 8246984, 10508235, 10551845, 11406365, 11752399, 11916960 and 9 more].
- PIK3CD controls production of 1-phosphatidyl-1D-myo-inositol 3,4,5-trisphosphate [PMID 9113989, 10508235, 11406365, 12461567, 13678960, 15653324 and 6 more].
- Found in complexes with one another: CD79A, CD79B, IGHD, IGKC [PMID 12461567, 14681455, 20176268].
- Found in complexes with one another: CD79A, CD79B, IGHM, IGKV1-16 [PMID 12461567].
- Found in complexes with one another: CD79A, CD79B, IGHV1-69, IGKV1-17 [PMID 12461567].
- Found in complexes with one another: CD79A, CD79B, IGHV2-5, IGKV1-33 [PMID 12461567].
- Found in complexes with one another: CD79A, CD79B, IGHV2-70, IGKV1-39 [PMID 12461567].
- Found in complexes with one another: CD79A, CD79B, IGHV3-13, IGKV1-5 [PMID 12461567].
- Found in complexes with one another: CD79A, CD79B, IGHV3-23, IGKV1D-12 [PMID 12461567].
- Found in complexes with one another: CD79A, CD79B, IGHV3-30, IGKV1D-16 [PMID 12461567].
- Found in complexes with one another: CD79A, CD79B, IGHV3-48, IGKV1D-33 [PMID 12461567].
- Found in complexes with one another: CD79A, CD79B, IGHV3-7, IGKV1D-39 [PMID 12461567].
- Found in complexes with one another: CD79A, CD79B, IGHV4-39, IGKV2-30 [PMID 12461567].
- Found in complexes with one another: CD79A, CD79B, IGHD, IGKV2D-28 [PMID 12461567].
- Found in complexes with one another: CD79A, CD79B, IGHD, IGKV2D-40 [PMID 12461567].
- Found in complexes with one another: CD79A, CD79B, IGHD, IGKV3-11 [PMID 12461567].
- Found in complexes with one another: CD79A, CD79B, IGHD, IGKV3-15 [PMID 12461567].
- Found in complexes with one another: CD79A, CD79B, IGHD, IGKV3-20 [PMID 12461567].
- Found in complexes with one another: CD79A, CD79B, IGHD, IGKV4-1 [PMID 12461567].
- Found in complexes with one another: CD79A, CD79B, IGHD, IGKV5-2 [PMID 12461567].
- Found in complexes with one another: CD79A, CD79B, IGHD, IGLC1 [PMID 12461567, 14681455, 20176268].
- Found in complexes with one another: CD79A, CD79B, IGHD, IGLV1-40 [PMID 12461567].
- Found in complexes with one another: CD79A, CD79B, IGHD, IGLV1-44 [PMID 12461567].
- Found in complexes with one another: CD79A, CD79B, IGHD, IGLV1-47 [PMID 12461567].
- Found in complexes with one another: CD79A, CD79B, IGHD, IGLV1-51 [PMID 12461567].
- Found in complexes with one another: CD79A, CD79B, IGHD, IGLV2-11 [PMID 12461567].
- Found in complexes with one another: CD79A, CD79B, IGHD, IGLV2-14 [PMID 12461567].
- Found in complexes with one another: CD79A, CD79B, IGHD, IGLV2-23 [PMID 12461567].
- Found in complexes with one another: CD79A, CD79B, IGHD, IGLV2-8 [PMID 12461567].
- Found in complexes with one another: CD79A, CD79B, IGHD, IGLV3-1 [PMID 12461567].
- Found in complexes with one another: CD79A, CD79B, IGHD, IGLV3-19 [PMID 12461567].
- Found in complexes with one another: CD79A, CD79B, IGHD, IGLV3-21 [PMID 12461567].
- Found in complexes with one another: CD79A, CD79B, IGHD, IGLV3-25 [PMID 12461567].
- Found in complexes with one another: CD79A, CD79B, IGHD, IGLV3-27 [PMID 12461567].
- Found in complexes with one another: CD79A, CD79B, IGHD, IGLV6-57 [PMID 12461567].
- Found in complexes with one another: CD79A, CD79B, IGHD, IGLV7-43 [PMID 12461567].
- Found in complexes with one another: CD79B, SYK.
- Found in complexes with one another: IGHD, IGKV1-16 [PMID 12461567].
- Found in complexes with one another: IGHD, IGKV1-17 [PMID 12461567].
- Found in complexes with one another: IGHD, IGKV1-33 [PMID 12461567].
- Found in complexes with one another: IGHD, IGKV1-39 [PMID 12461567].
- Found in complexes with one another: IGHD, IGKV1-5 [PMID 12461567].
- Found in complexes with one another: IGHD, IGKV1D-12 [PMID 12461567].
- Found in complexes with one another: IGHD, IGKV1D-16 [PMID 12461567].
- Found in complexes with one another: IGHD, IGKV1D-33 [PMID 12461567].
- Found in complexes with one another: IGHD, IGKV1D-39 [PMID 12461567].
- Found in complexes with one another: IGHD, IGKV2-30 [PMID 12461567].
- Found in complexes with one another: IGHM, IGKC [PMID 12461567, 14681455, 20176268].
- Found in complexes with one another: IGHM, IGKV1-17 [PMID 12461567].
- Found in complexes with one another: IGHM, IGKV1-33 [PMID 12461567].
- Found in complexes with one another: IGHM, IGKV1-39 [PMID 12461567].
- Found in complexes with one another: IGHM, IGKV1-5 [PMID 12461567].
- Found in complexes with one another: IGHM, IGKV1D-12 [PMID 12461567].
- Found in complexes with one another: IGHM, IGKV1D-16 [PMID 12461567].
- Found in complexes with one another: IGHM, IGKV1D-33 [PMID 12461567].
- Found in complexes with one another: IGHM, IGKV1D-39 [PMID 12461567].
- Found in complexes with one another: IGHM, IGKV2-30 [PMID 12461567].
- Found in complexes with one another: IGHM, IGKV2D-28 [PMID 12461567].
- Found in complexes with one another: IGHM, IGKV2D-40 [PMID 12461567].
- Found in complexes with one another: IGHM, IGKV3-11 [PMID 12461567].
- Found in complexes with one another: IGHM, IGKV3-15 [PMID 12461567].
- Found in complexes with one another: IGHM, IGKV3-20 [PMID 12461567].
- Found in complexes with one another: IGHM, IGKV4-1 [PMID 12461567].
- Found in complexes with one another: IGHM, IGKV5-2 [PMID 12461567].
- Found in complexes with one another: IGHM, IGLC1 [PMID 12461567, 14681455, 20176268].
- Found in complexes with one another: IGHM, IGLV1-40 [PMID 12461567].
- Found in complexes with one another: IGHM, IGLV1-44 [PMID 12461567].
- Found in complexes with one another: IGHM, IGLV1-47 [PMID 12461567].
- Found in complexes with one another: IGHM, IGLV1-51 [PMID 12461567].
- Found in complexes with one another: IGHM, IGLV2-11 [PMID 12461567].
- Found in complexes with one another: IGHM, IGLV2-14 [PMID 12461567].
- Found in complexes with one another: IGHM, IGLV2-23 [PMID 12461567].
- Found in complexes with one another: IGHM, IGLV2-8 [PMID 12461567].
- Found in complexes with one another: IGHM, IGLV3-1 [PMID 12461567].
- Found in complexes with one another: IGHM, IGLV3-19 [PMID 12461567].
- Found in complexes with one another: IGHM, IGLV3-21 [PMID 12461567].
- Found in complexes with one another: IGHM, IGLV3-25 [PMID 12461567].
- Found in complexes with one another: IGHM, IGLV3-27 [PMID 12461567].
- Found in complexes with one another: IGHM, IGLV6-57 [PMID 12461567].
- Found in complexes with one another: IGHM, IGLV7-43 [PMID 12461567].
- Found in complexes with one another: IGHV1-69, IGKC [PMID 12461567].
- Found in complexes with one another: IGHV1-69, IGKV1-16 [PMID 12461567].
- Found in complexes with one another: IGHV1-69, IGKV1-33 [PMID 12461567].
- Found in complexes with one another: IGHV1-69, IGKV1-39 [PMID 12461567].
- Found in complexes with one another: IGHV1-69, IGKV1-5 [PMID 12461567].
- Found in complexes with one another: IGHV1-69, IGKV1D-12 [PMID 12461567].
- Found in complexes with one another: IGHV1-69, IGKV1D-16 [PMID 12461567].
- Found in complexes with one another: IGHV1-69, IGKV1D-33 [PMID 12461567].
- Found in complexes with one another: IGHV1-69, IGKV1D-39 [PMID 12461567].
- Found in complexes with one another: IGHV1-69, IGKV2-30 [PMID 12461567].
- Found in complexes with one another: IGHV1-69, IGKV2D-28 [PMID 12461567].
- Found in complexes with one another: IGHV1-69, IGKV2D-40 [PMID 12461567].
- Found in complexes with one another: IGHV1-69, IGKV3-11 [PMID 12461567].
- Found in complexes with one another: IGHV1-69, IGKV3-15 [PMID 12461567].
- Found in complexes with one another: IGHV1-69, IGKV3-20 [PMID 12461567].
- Found in complexes with one another: IGHV1-69, IGKV4-1 [PMID 12461567].
- Found in complexes with one another: IGHV1-69, IGKV5-2 [PMID 12461567].
- Found in complexes with one another: IGHV1-69, IGLC1 [PMID 12461567].
- Found in complexes with one another: IGHV1-69, IGLV1-40 [PMID 12461567].
- Found in complexes with one another: IGHV1-69, IGLV1-44 [PMID 12461567].
- Found in complexes with one another: IGHV1-69, IGLV1-47 [PMID 12461567].
- Found in complexes with one another: IGHV1-69, IGLV1-51 [PMID 12461567].
- Found in complexes with one another: IGHV1-69, IGLV2-11 [PMID 12461567].
- Found in complexes with one another: IGHV1-69, IGLV2-14 [PMID 12461567].
- Found in complexes with one another: IGHV1-69, IGLV2-23 [PMID 12461567].
- Found in complexes with one another: IGHV1-69, IGLV2-8 [PMID 12461567].
- Found in complexes with one another: IGHV1-69, IGLV3-1 [PMID 12461567].
- Found in complexes with one another: IGHV1-69, IGLV3-19 [PMID 12461567].
- Found in complexes with one another: IGHV1-69, IGLV3-21 [PMID 12461567].
- Found in complexes with one another: IGHV1-69, IGLV3-25 [PMID 12461567].
- Found in complexes with one another: IGHV1-69, IGLV3-27 [PMID 12461567].
- Found in complexes with one another: IGHV1-69, IGLV6-57 [PMID 12461567].
- Found in complexes with one another: IGHV1-69, IGLV7-43 [PMID 12461567].
- Found in complexes with one another: IGHV2-5, IGKC [PMID 12461567].
- Found in complexes with one another: IGHV2-5, IGKV1-16 [PMID 12461567].
- Found in complexes with one another: IGHV2-5, IGKV1-17 [PMID 12461567].
- Found in complexes with one another: IGHV2-5, IGKV1-39 [PMID 12461567].
- Found in complexes with one another: IGHV2-5, IGKV1-5 [PMID 12461567].
- Found in complexes with one another: IGHV2-5, IGKV1D-12 [PMID 12461567].
- Found in complexes with one another: IGHV2-5, IGKV1D-16 [PMID 12461567].
- Found in complexes with one another: IGHV2-5, IGKV1D-33 [PMID 12461567].
- Found in complexes with one another: IGHV2-5, IGKV1D-39 [PMID 12461567].
- Found in complexes with one another: IGHV2-5, IGKV2-30 [PMID 12461567].
- Found in complexes with one another: IGHV2-5, IGKV2D-28 [PMID 12461567].
- Found in complexes with one another: IGHV2-5, IGKV2D-40 [PMID 12461567].
- Found in complexes with one another: IGHV2-5, IGKV3-11 [PMID 12461567].
- Found in complexes with one another: IGHV2-5, IGKV3-15 [PMID 12461567].
- Found in complexes with one another: IGHV2-5, IGKV3-20 [PMID 12461567].
- Found in complexes with one another: IGHV2-5, IGKV4-1 [PMID 12461567].
- Found in complexes with one another: IGHV2-5, IGKV5-2 [PMID 12461567].
- Found in complexes with one another: IGHV2-5, IGLC1 [PMID 12461567].
- Found in complexes with one another: IGHV2-5, IGLV1-40 [PMID 12461567].
- Found in complexes with one another: IGHV2-5, IGLV1-44 [PMID 12461567].
- Found in complexes with one another: IGHV2-5, IGLV1-47 [PMID 12461567].
- Found in complexes with one another: IGHV2-5, IGLV1-51 [PMID 12461567].
- Found in complexes with one another: IGHV2-5, IGLV2-11 [PMID 12461567].
- Found in complexes with one another: IGHV2-5, IGLV2-14 [PMID 12461567].
- Found in complexes with one another: IGHV2-5, IGLV2-23 [PMID 12461567].
- Found in complexes with one another: IGHV2-5, IGLV2-8 [PMID 12461567].
- Found in complexes with one another: IGHV2-5, IGLV3-1 [PMID 12461567].
- Found in complexes with one another: IGHV2-5, IGLV3-19 [PMID 12461567].
- Found in complexes with one another: IGHV2-5, IGLV3-21 [PMID 12461567].
- Found in complexes with one another: IGHV2-5, IGLV3-25 [PMID 12461567].
- Found in complexes with one another: IGHV2-5, IGLV3-27 [PMID 12461567].
- Found in complexes with one another: IGHV2-5, IGLV6-57 [PMID 12461567].
- Found in complexes with one another: IGHV2-5, IGLV7-43 [PMID 12461567].
- Found in complexes with one another: IGHV2-70, IGKC [PMID 12461567].
- Found in complexes with one another: IGHV2-70, IGKV1-16 [PMID 12461567].
- Found in complexes with one another: IGHV2-70, IGKV1-17 [PMID 12461567].
- Found in complexes with one another: IGHV2-70, IGKV1-33 [PMID 12461567].
- Found in complexes with one another: IGHV2-70, IGKV1-5 [PMID 12461567].
- Found in complexes with one another: IGHV2-70, IGKV1D-12 [PMID 12461567].
- Found in complexes with one another: IGHV2-70, IGKV1D-16 [PMID 12461567].
- Found in complexes with one another: IGHV2-70, IGKV1D-33 [PMID 12461567].
- Found in complexes with one another: IGHV2-70, IGKV1D-39 [PMID 12461567].
- Found in complexes with one another: IGHV2-70, IGKV2-30 [PMID 12461567].
- Found in complexes with one another: IGHV2-70, IGKV2D-28 [PMID 12461567].
- Found in complexes with one another: IGHV2-70, IGKV2D-40 [PMID 12461567].
- Found in complexes with one another: IGHV2-70, IGKV3-11 [PMID 12461567].
- Found in complexes with one another: IGHV2-70, IGKV3-15 [PMID 12461567].
- Found in complexes with one another: IGHV2-70, IGKV3-20 [PMID 12461567].
- Found in complexes with one another: IGHV2-70, IGKV4-1 [PMID 12461567].
- Found in complexes with one another: IGHV2-70, IGKV5-2 [PMID 12461567].
- Found in complexes with one another: IGHV2-70, IGLC1 [PMID 12461567].
- Found in complexes with one another: IGHV2-70, IGLV1-40 [PMID 12461567].
- Found in complexes with one another: IGHV2-70, IGLV1-44 [PMID 12461567].
- Found in complexes with one another: IGHV2-70, IGLV1-47 [PMID 12461567].
- Found in complexes with one another: IGHV2-70, IGLV1-51 [PMID 12461567].
- Found in complexes with one another: IGHV2-70, IGLV2-11 [PMID 12461567].
- Found in complexes with one another: IGHV2-70, IGLV2-14 [PMID 12461567].
- Found in complexes with one another: IGHV2-70, IGLV2-23 [PMID 12461567].
- Found in complexes with one another: IGHV2-70, IGLV2-8 [PMID 12461567].
- Found in complexes with one another: IGHV2-70, IGLV3-1 [PMID 12461567].
- Found in complexes with one another: IGHV2-70, IGLV3-19 [PMID 12461567].
- Found in complexes with one another: IGHV2-70, IGLV3-21 [PMID 12461567].
- Found in complexes with one another: IGHV2-70, IGLV3-25 [PMID 12461567].
- Found in complexes with one another: IGHV2-70, IGLV3-27 [PMID 12461567].
- Found in complexes with one another: IGHV2-70, IGLV6-57 [PMID 12461567].
- Found in complexes with one another: IGHV2-70, IGLV7-43 [PMID 12461567].
- Found in complexes with one another: IGHV3-13, IGKC [PMID 12461567].

Genes (63): BLNK, CD19, CD79A, CD79B, DAPP1, FYN, GRB2, IGHD, IGHM, IGHV1-69, IGHV2-5, IGHV2-70, IGHV3-13, IGHV3-23, IGHV3-30, IGHV3-48, IGHV3-7, IGHV4-39, IGKC, IGKV1-16, IGKV1-17, IGKV1-33, IGKV1-39, IGKV1-5, IGKV1D-12, IGKV1D-16, IGKV1D-33, IGKV1D-39, IGKV2-30, IGKV2D-28, IGKV2D-40, IGKV3-11, IGKV3-15, IGKV3-20, IGKV4-1, IGKV5-2, IGLC1, IGLV1-40, IGLV1-44, IGLV1-47, IGLV1-51, IGLV2-11, IGLV2-14, IGLV2-23, IGLV2-8, IGLV3-1, IGLV3-19, IGLV3-21, IGLV3-25, IGLV3-27, IGLV6-57, IGLV7-43, LCK, PIK3CA, PIK3CB, PIK3CD, PIK3R1, PIK3R2, PLCG2, PRKCB, SRC, SYK, VAV1
Small molecules (5): 1-phosphatidyl-1D-myo-inositol 3,4,5-trisphosphate; 1-phosphatidyl-1D-myo-inositol 4,5-bisphosphate; Ca ++; calcium(II); diglyceride